D-tagatose 6-phosphate degradation in Staphylococcus haemolyticus (strain JCSC1435)

Class: Carbohydrate metabolism

Sub-pathway: D-glyceraldehyde 3-phosphate and glycerone phosphate from D-tagatose 6-phosphate
Step 1 of 2: Tagatose-6-phosphate kinase, gene lacC (SH0844), UniProt Q4L872, EC 2.7.1.144
  D-tagatofuranose 6-phosphate + ATP = D-tagatofuranose 1,6-bisphosphate + ADP + H(+) [RHEA:12420]
  Evidence for the pathway: by sequence model
Step 2 of 2: Tagatose 1,6-diphosphate aldolase, gene lacD (SH0845), UniProt Q4L871, EC 4.1.2.40
  D-tagatofuranose 1,6-bisphosphate = D-glyceraldehyde 3-phosphate + dihydroxyacetone phosphate [RHEA:22948]
  Evidence for the pathway: by sequence model
